soterenol
Homo sapiens, Comparative Toxicogenomics Database, MeSH C100252

Interactions in context:
- soterenol inhibits the reaction [Iodocyanopindolol binds to ADRB1 protein] (PMID 8096834)
